References for The Green Sulfur Bacterial Photosynthetic Reaction Center Apparatus (GSB-PRC) Family (TC 3.E.4)

Xie, H., A. Lyratzakis, R. Khera, M. Koutantou, S. Welsch, H. Michel, and G. Tsiotis. (2023). Cryo-EM structure of the whole photosynthetic reaction center apparatus from the green sulfur bacterium. Proc. Natl. Acad. Sci. USA 120: e2216734120.